# Laminin-311 complex variant A
Organism: Mus musculus
Complex Portal accession: CPX-3013
Also called: LM-3A11; LM-6A; LM-311; Laminin-6 complex
Assembly: Heterotrimer.

Major component of basment membranes which binds to cells via a high affinity, cell-surface receptor. Role in the attachment, migration and organization of cells into tissues during embryonic development by interacting with other extracellular matrix components. Assembles into fibrils in a process which requires GTPase activity and the involvement of the actin network.

Properties: Complex glycoprotein, consisting of three different polypeptide chains (alpha, beta, gamma), which are bound to each other by disulfide bonds into a cross-shaped molecule comprising one long and three short arms with globules at each end.

Gene Ontology: laminin-6 complex (GO:0005611); extracellular matrix structural constituent (GO:0005201); regulation of cell migration (GO:0030334); regulation of embryonic development (GO:0045995); regulation of cell adhesion (GO:0030155)

Components:
- Lamc1 (Laminin subunit gamma-1, UniProt P02468), 1 copy
- Lamb1 (Laminin subunit beta-1, UniProt P02469), 1 copy
- Lama3 (Laminin subunit alpha-3, UniProt Q61789-2), 1 copy

Evidence: biological system reconstruction evidence based on inference from background scientific knowledge used in manual assertion (ECO:0005547)
References: PMID 17453709